Category: Mid piece
Organism: Homo sapiens
Source: HPA subcellular, main location

Members (22):
1. ADAM30, ADGB, AQP9, C4orf17, CATSPERB, CATSPERD, CATSPERG, CCT5, CFAP144, CIMIP1, DNHD1, ENKUR, EPHA6, FAM177B, FAM9A, G6PC1, KLHL10, OR10Q1, RP1, SPMIP10, SPZ1, TSGA10IP